TAK1·TAB2·NLK complex negatively regulating canonical Wnt pathway
TAB2 Scaffolds TAK1 and NLK in Repressing Canonical Wnt Signaling. Meng Li, et al. J Biol Chem. 2010 Apr 30;285(18):13397-13404. PMC2859499, F7

Model of TAK1·TAB2·NLK complex negatively regulating canonical Wnt pathway.

Automatic matches of the figure's words to Homo sapiens gene names (unchecked): TAB2, NLK, LEF1
Automatic matches of the figure's words to Mus musculus gene names (unchecked): Tab2, Nlk, Lef1
